GID10 (SGD:S000003298)
GO-CAM causal activity model. Organism: Saccharomyces cerevisiae S288C.

Annotated activities:
- GID10 acts in response to starvation [PMID 31337681]
- GID10 acts in protein catabolic process [PMID 31337681]
- GID10 acts in response to osmotic stress [PMID 31337681]
- GID10 has no recorded molecular function [GO_REF:0000015]
Other statements:
- GID10 (part of GID complex) [PMID 31337681]